arabinan degradation locus of Bifidobacterium longum (PUL0296)
============================================================

Experimentally studied polysaccharide utilization locus (dbCAN-PUL).
Substrate: arabinan
Direction: degradation
Organism: Bifidobacterium longum
Genome: PJDT01000028.1, 157706-165136
Loci: APC1503_1956-APC1503_1959
Evidence: gene trait matching exercise
PMID: 29310579
CAZyme families: GH43_22
Paper: Gene-trait matching across the Bifidobacterium longum pan-genome reveals considerable diversity in carbohydrate catabolism among human infant strains. 29310579, BMC Genomics. 2018 Jan 8;19(1):33. doi: 10.1186/s12864-017-4388-9.

BACKGROUND: Bifidobacterium longum is a common member of the human gut microbiota and is frequently present at high numbers in the gut microbiota of humans throughout life, thus indicative of a close symbiotic host-microbe relationship. Different mechanisms may be responsible for the high competitiveness of this taxon in its human host to allow stable establishment in the complex and dynamic intestinal microbiota environment. The objective of this study was to assess the genetic and metabolic diversity in a set of 20 B. longum strains, most of which had previously been isolated from infants, by performing whole genome sequencing and comparative analysis, and to analyse their carbohydrate utilization abilities using a gene-trait matching approach. RESULTS: We analysed their pan-genome and their phylogenetic relatedness. All strains clustered in the B. longum ssp. longum phylogenetic subgroup, except for one individual strain which was found to cluster in the B. longum ssp. suis phylogenetic group. The examined strains exhibit genomic diversity, while they also varied in their sugar utilization profiles. This allowed us to perform a gene-trait matching exercise enabling the identification of five gene clusters involved in the utilization of xylo-oligosaccharides, arabinan, arabinoxylan, galactan and fucosyllactose, the latter of which is an abundant human milk oligosaccharide (HMO). CONCLUSIONS: The results showed high diversity in terms of genes and predicted glycosyl-hydrolases, as well as the ability to metabolize a large range of sugars. Moreover, we corroborate the capability of B. longum ssp. longum to metabolise HMOs. Ultimately, their intraspecific genomic diversity and the ability to consume a wide assortment of carbohydrates, ranging from plant-derived carbohydrates to HMOs, may provide an explanation for the competitive advantage and persistence of B. longum in the human gut microbiome.

Genes in order:

APC1503_1956, 1-1476 (+): transporter, TC 2.A.3.1.3
APC1503_1957, 1539-2951 (-): transcription factor, HTH_5,DBD-SUPERFAMILY + 0043095
APC1503_1958, 3294-6491 (-): CAZyme, GH43_22
APC1503_1959, 6826-7431 (-): transporter, TC 9.B.28.1.3